MNXR180708: acyl-CoA: diacylglycerol acyltransferase (18:0)

Reaction: octadecanoyl-CoA (MNXM1104352) + 1,2-Diacyl-sn-glycerol (1-hexadecanoyl,2-(11Z)-octadecenoyl, 16:0/18:1(11Z)) (MNXM145578) = CoA (MNXM727276) + Triacylglycerol (16:0/18:1(11Z)/18:0) (MNXM728886)
Not balanced or not checked.
Compounds:
- octadecanoyl-CoA (MNXM1104352; chebi:57394), C39H66N7O17P3S, charge -4, SMILES CCCCCCCCCCCCCCCCCC(=O)SCCNC(=O)CCNC(=O)[C@H](O)C(C)(C)COP(=O)([O-])OP(=O)([O-])OC[C@H]1O[C@@H](N2C=NC3=C2N=CN=C3N)[C@H](O)[C@@H]1OP(=O)([O-])[O-]
- 1,2-Diacyl-sn-glycerol (1-hexadecanoyl,2-(11Z)-octadecenoyl, 16:0/18:1(11Z)) (MNXM145578; biggM:12dgr16018111Z)
- CoA (MNXM727276; chebi:57287), C21H32N7O16P3S, charge -4, SMILES CC(C)(COP(=O)([O-])OP(=O)([O-])OC[C@H]1O[C@@H](N2C=NC3=C2N=CN=C3N)[C@H](O)[C@@H]1OP(=O)([O-])[O-])[C@@H](O)C(=O)NCCC(=O)NCCS
- Triacylglycerol (16:0/18:1(11Z)/18:0) (MNXM728886; seedM:cpd30564)

The same reaction in each source database:
- ModelSEED rxn34800 (acyl-CoA: diacylglycerol acyltransferase (18:0); R_ACOADAGAT16018111Z180): octadecanoyl-CoA + 1,2-Diacyl-sn-glycerol (1-hexadecanoyl,2-(11Z)-octadecenoyl, 16:0/18:1(11Z)) = CoA + Triacylglycerol (16:0/18:1(11Z)/18:0)
